Curated chemical-gene interactions, Comparative Toxicogenomics Database
Organism: Caenorhabditis elegans

Interactions in context:
- AAGR-1 protein results in increased metabolism of the compound (PMID 20349118)
- AAGR-2 protein results in increased metabolism of the compound (PMID 20349118)
- AAGR-3 protein results in increased metabolism of the compound (PMID 20349118)
- AAGR-4 protein results in increased metabolism of the compound (PMID 20349118)

Compound: 4-methylumbelliferyl glucoside (MeSH C014110)
